Regulog: TyrR - Vibrionales
Species: Vibrionales
Database: RegPrecise 3
Biological process: Aromatic amino acid metabolism
Effector: Tyrosine; Phenylalanine
Regulator family: TyrR
Regulator type: Transcription factor
Regulation mode: activator (repressor)
Genomes: Vibrio vulnificus CMCP6 (13 genes); Vibrio parahaemolyticus RIMD 2210633 (12 genes); Vibrio cholerae O1 biovar eltor str. N16961 (11 genes); Photobacterium profundum SS9 (11 genes); Vibrio fischeri ES114 (5 genes); Vibrio angustum S14 (12 genes); Vibrio salmonicida LFI1238 (5 genes); Vibrio shilonii AK1 (13 genes); Vibrio splendidus LGP32 (13 genes); Vibrio harveyi ATCC BAA-1116 (11 genes)
Most common sites: GTGTAAAAATAAATATACAG, GTGTAAAAAATTTTGTACAT, CTGTAAAACAACAATTACAT, GTGTAATTTATTTTTTACAC, GTGTAAAAAATAATATACAG, GTGTATTATTAAGTTTACAC

Regulated gene orthologs, most conserved first:
- COG0733 (Predicted 4-Hydroxyphenylpyruvate transporter, SNF family): 10 of 10 genomes (VV1_2869, VP1184, VC1669, PBPRA2512, VF_1605, VAS14_13304, VSAL_I1935, VSAK1_16422, VS_1980, VIBHAR_02692)
- aroF (2-keto-3-deoxy-D-arabino-heptulosonate-7-phosphate synthase (EC 2.5.1.54)): 10 of 10 genomes (VV1_0495, VP0546, VC0695, PBPRA3026, VF_0553, VAS14_20611, VSAL_I0653, VSAK1_14082, VS_0547, VIBHAR_00992)
- tyrA (Chorismate mutase I (EC 5.4.99.5) / Cyclohexadienyl dehydrogenase (EC 1.3.1.12)(EC 1.3.1.43)): 10 of 10 genomes (VV1_0494, VP0547, VC0696, PBPRA3025, VF_0554, VAS14_20616, VSAL_I0654, VSAK1_14087, VS_0548, VIBHAR_00993)
- tyrP (tyrosine-specific transport protein): 10 of 10 genomes (VV1_2293, VP1426, VCA0772, PBPRA2465, VF_1197, VAS14_18444, VSAL_I1774, VSAK1_15307, VS_II0802, VIBHAR_02530)
- phhA (Phenylalanine-4-hydroxylase (EC 1.14.16.1)): 8 of 10 genomes (VV20455, VPA0576, VCA0828, PBPRB1164, VAS14_11219, VSAK1_21599, VS_II1509, VIBHAR_05421)
- phhB (Pterin-4-alpha-carbinolamine dehydratase (EC 4.2.1.96)): 8 of 10 genomes (VV20454, VPA0577, VCA0827, PBPRB1163, VAS14_11224, VSAK1_21604, VS_II1508, VIBHAR_05422)
- acsA (Acetoacetyl-CoA synthetase (EC 6.2.1.16)): 8 of 10 genomes (VV2_0456, VPA0575, VCA0829, PBPRB1168, VAS14_11199, VSAK1_21594, VS_II1510, VIBHAR_05420)
- hmgA (Homogentisate 1,2-dioxygenase (EC 1.13.11.5)): 8 of 10 genomes (VV1_2767, VP1350, VC1345, PBPRB1165, VAS14_11214, VSAK1_19034, VS_II1520, VIBHAR_02178)
- hmgC (Fumarylacetoacetase (EC 3.7.1.2)): 8 of 10 genomes (VV1_2766, VP1351, VC1346, PBPRB1166, VAS14_11209, VSAK1_19039, VS_II1519, VIBHAR_02179)
- hmgB (Maleylacetoacetate isomerase (EC 5.2.1.2)): 8 of 10 genomes (VV1_2765, VP1352, VC1347, PBPRB1167, VAS14_11204, VSAK1_19044, VS_II1518, VIBHAR_02180)
- hpd (4-hydroxyphenylpyruvate dioxygenase (EC 1.13.11.27)): 6 of 10 genomes (VV1_2768, VP1349, VC1344, VSAK1_19029, VS_II1521, VIBHAR_02177)
- COG1284 (Conserved hypothetical protein): 4 of 10 genomes (VV1_0287, PBPRA0794, VAS14_16576, VSAK1_10508)
- tyrR (Transcriptional regulator of aromatic amino acid biosynthesis): 4 of 10 genomes (VF_A0751, VAS14_00826, VSAL_II0864, VS_1793)
- aroG (2-keto-3-deoxy-D-arabino-heptulosonate-7-phosphate synthase I alpha (EC 2.5.1.54)): 3 of 10 genomes (VV20558, VPA1185, VS_II0387)
